Pathway figure: Mia40 population in the IMS
Paper: Oxidative folding in the mitochondrial intermembrane space: A regulated process important for cell physiology and disease. Afroditi Chatzi, et al. Biochim Biophys Acta. 2016 Jun;1863(6Part A):1298-1306. PMC5405047, F2

Caption: The Mia40 population in the IMS. Mia40 in the IMS functions as an import receptor, a chaperone and as the key oxidoreductase that introduces disulfide bonds to the incoming precursors. In this process, the electrons from the precursor flow to Mia40 then to Erv1 and finally to Cytochrome C. This pathway engages Mia40-redox active population. It has been suggested that a part of the total Mia40 population binds iron/sulfur clusters in a dimer form (Fe/S-bound population). This Mia40 population is considered redox inactive and its function is yet unknown.
